Organism: Thermodesulfovibrio yellowstonii (strain ATCC 51303 / DSM 11347 / YP87)

Member: D-alanine--D-alanine ligase, gene ddl (THEYE_A1319), UniProt B5YFT1, EC 6.3.2.4
  2 D-alanine + ATP = D-alanyl-D-alanine + ADP + phosphate + H(+) [RHEA:11224]
  Cofactors: Mg(2+), Mn(2+)
  Location: Cytoplasm
  Function: Cell wall formation.
  Evidence for the pathway: by sequence model
Member: Phospho-N-acetylmuramoyl-pentapeptide-transferase, gene mraY (THEYE_A1326), UniProt B5YFT8, EC 2.7.8.13
  UDP-N-acetyl-alpha-D-muramoyl-L-alanyl-gamma-D-glutamyl-meso-2,6-diaminopimeloyl-D-alanyl-D-alanine + di-trans,octa-cis-undecaprenyl phosphate = di-trans,octa-cis-undecaprenyl diphospho-N-acetyl-alpha-D-muramoyl-L-alanyl-D-glutamyl-meso-2,6-diaminopimeloyl-D-alanyl-D-alanine + UMP [RHEA:28386]
  Cofactors: Mg(2+)
  Location: Cell inner membrane; Multi-pass membrane protein
  Evidence for the pathway: by sequence model
Member: UDP-N-acetylglucosamine 1-carboxyvinyltransferase, gene murA (THEYE_A1008), UniProt B5YKS2, EC 2.5.1.7
  phosphoenolpyruvate + UDP-N-acetyl-alpha-D-glucosamine = UDP-N-acetyl-3-O-(1-carboxyvinyl)-alpha-D-glucosamine + phosphate [RHEA:18681]
  Location: Cytoplasm
  Evidence for the pathway: by sequence model
Member: UDP-N-acetylglucosamine--N-acetylmuramyl-(pentapeptide) pyrophosphoryl-undecaprenol N-acetylglucosamine transferase, gene murG (THEYE_A1322), UniProt B5YFT4, EC 2.4.1.227
  di-trans,octa-cis-undecaprenyl diphospho-N-acetyl-alpha-D-muramoyl-L-alanyl-D-glutamyl-meso-2,6-diaminopimeloyl-D-alanyl-D-alanine + UDP-N-acetyl-alpha-D-glucosamine = di-trans,octa-cis-undecaprenyl diphospho-[N-acetyl-alpha-D-glucosaminyl-(1->4)]-N-acetyl-alpha-D-muramoyl-L-alanyl-D-glutamyl-meso-2,6-diaminopimeloyl-D-alanyl-D-alanine + UDP + H(+) [RHEA:31227]
  Location: Cell inner membrane; Peripheral membrane protein; Cytoplasmic side
  Evidence for the pathway: by sequence model

Pathway: peptidoglycan biosynthesis (cell wall biogenesis) in Thermodesulfovibrio yellowstonii (strain ATCC 51303 / DSM 11347 / YP87).
